EC 3.4.19.1: acylaminoacyl-peptidase (BRENDA) (part 2 of 4)
Reaction: cleavage of an N-acetyl or N-formyl amino acid from the N-terminus of a polypeptide

Durand, A.; Villard, C.; Giardina, T.; Perrier, J.; Juge, N.; Puigserver, A. Structural properties of porcine intestine acylpeptide hydrolase (2003), J. Protein Chem., 22, 183-191.
Organisms: Sus scrofa
Substrates and products: N-acetyl-Ala-p-nitroanilide + H2O -> N-acetyl-Ala + p-nitroaniline
Source tissue: intestinal mucosa
Subunits: tetramer (4 * 76000, loss of native tetrameric structure upon citraconylation. This process is reversed at acidic pH. Involvement of all cysteines in disulfide bridges)
Molecular weight: 76000 Da (4 * 76000, loss of native tetrameric structure upon citraconylation. This process is reversed at acidic pH. Involvement of all cysteines in disulfide bridges)
Stability: loss of native tetrameric structure upon citraconylation. This process is reversed at acidic pH
Names used: pi-APH

Richards, P.G.; Johnson, M.K.; Ray, D.E. Identification of acylpeptide hydrolase as a sensitive site for reaction with organophosphorus compounds and a potential target for cognitive enhancing drugs (2000), Mol. Pharmacol., 58, 577-583.
Organisms: Sus scrofa
Natural substrates and products: the enzyme may be involved in regulation of neuropeptide turnover
Substrates and products: N-acetyl-Ala-p-nitroanilide + H2O -> N-acetyl-Ala + p-nitroaniline
Inhibitors (-): chlorfenvinphos (IC50 at pH 7.4, 37°C: 1386 nM); chlorpyrifos-methyl oxon (IC50 at pH 7.4, 37°C: 18.3 nM); DFP (IC50 at pH 7.4, 37°C: 22.5 nM); diazoxon (IC50 at pH 7.4, 37°C: 1386 nM); dichlorvos (IC50 at pH 7.4, 37°C: 118.6 nM); malaoxon (IC50 at pH 7.4, 37°C: 1400000 nM); Mipafox (IC50 at pH 7.4, 37°C: 3013 nM); paraoxon (IC50 at pH 7.4, 37°C: 3805 nM)
IC50: 0.0000183 mM for chlorpyrifos-methyl oxon (IC50 at pH 7.4, 37°C: 18.3 nM); 0.0000225 mM for DFP (IC50 at pH 7.4, 37°C: 22.5 nM); 0.0001186 mM for dichlorvos (IC50 at pH 7.4, 37°C: 118.6 nM); 0.001386 mM for diazoxon (IC50 at pH 7.4, 37°C: 1386 nM); 0.001386 mM for chlorfenvinphos (IC50 at pH 7.4, 37°C: 1386 nM); 0.003013 mM for Mipafox (IC50 at pH 7.4, 37°C: 3013 nM); 0.003805 mM for paraoxon (IC50 at pH 7.4, 37°C: 3805 nM); 1.4 mM for malaoxon (IC50 at pH 7.4, 37°C: 1400000 nM)
Localisation: cytosol
Source tissue: brain
Names used: acylpeptide hydrolase; OP85

Zhang, H.F.; Zheng, B.S.; Peng, Y.; Lou, Z.Y.; Feng, Y.; Rao, Z.H. Expression, purification and crystal structure of a truncated acylpeptide hydrolase from Aeropyrum pernix K1 (2005), Acta Biochim. Biophys. Sin., 37, 613-617.
Organisms: Aeropyrum pernix K1
Variants: DELTA1-21 (optimal temperature of a truncated mutant of apAPH that lacks the first short alpha-helix at the N-terminal is decreased by 15°C)
Temperature optimum: 75 °C (truncated mutant of apAPH that lacks the first short alpha-helix at the N-terminal); 90 °C (wild-type enzyme)
Crystal structure: hanging-drop vapor diffusion method, 2.5 A resolution, space group: P2(1)2(1)2(1), unit cell parameters: a = 63.1 A, b = 102.3 A, c = 163.9 A, truncated mutant of apAPH that lacks the first short alpha-helix at the N-terminal is cloned and expressed in Escherichia coli
Cloning: a truncated mutant of apAPH that lacks the first short alpha-helix at the N-terminal is cloned and expressed in Escherichia coli

Wright, H.; Kiss, A.L.; Szeltner, Z.; Polgar, L.; Fueloep, V. Crystallization and preliminary crystallographic analysis of porcine acylaminoacyl peptidase (2005), Acta Crystallogr. Sect. F, F61, 942-944.
Organisms: Sus scrofa
Source tissue: liver
Crystal structure: crystallized in mother liquor containing 0.1 M TrisHCl pH 7.0, 10%(w/v) polyethylene glycol 8000, 50 mM MgCl2 and 1%(w/v) CHAPS using the hanging-drop vapour-diffusion technique, 3.4 A resolution, space group C222, unit-cell parameters a = 84.8 A, b = 421.1 A, c = 212.0 A, four molecules in the asymmetric unit

Perrier, J.; Durand, A.; Giardina, T.; Puigserver, A. Catabolism of intracellular N-terminal acetylated proteins: involvement of acylpeptide hydrolase and acylase (2005), Biochimie, 87, 673-685.
Organisms: Homo sapiens, Rattus norvegicus, Sus scrofa
Source tissue: brain [Rattus norvegicus]; erythrocyte [Homo sapiens, Rattus norvegicus]; heart [Rattus norvegicus]; intestine [Rattus norvegicus, Sus scrofa]; kidney [Rattus norvegicus]; liver [Homo sapiens, Rattus norvegicus, Sus scrofa]; muscle [Rattus norvegicus]; pancreas [Rattus norvegicus]; spleen [Rattus norvegicus]

Kiss, A.L.; Szeltner, Z.; Fueloep, V.; Polgar, L. His507 of acylaminoacyl peptidase stabilizes the active site conformation, not the catalytic intermediate (2004), FEBS Lett., 571, 17-20.
Organisms: Sus scrofa
Substrates and products: His507 of acylaminoacyl peptidase stabilizes the active site conformation, not the catalytic intermediate
Source tissue: liver

Wang, Q.; Yang, G.; Liu, Y.; Feng, Y. Discrimination of esterase and peptidase activities of acylaminoacyl peptidase from hyperthermophilic Aeropyrum pernix K1 by a single mutation (2006), J. Biol. Chem., 281, 18618-18625.
Organisms: Aeropyrum pernix
Protein: APE_1547.1 (Q9YBQ2) (K1)
Substrates and products: N-acetyl-Leu-p-nitroanilide + H2O -> N-acetyl-Leu + p-nitroaniline (esterase activity of wild-type enzyme with p-nitrophenyl caprylate as substrate is 7times higher than peptidase activity with N-acetyl-Leu-p-nitroanilide as substrate, 150fold higher for mutant enzyme R526V, peptidase activity for mutant R526E is abolished); p-nitrophenyl caprylate + H2O -> nitrophenol + caprylate (esterase activity of wild-type enzyme with p-nitrophenyl caprylate as substrate is 7times higher than peptidase activity with N-acetyl-Leu-p-nitroanilide as substrate, 150fold higher for mutant enzyme R526V, peptidase activity for mutant R526E is abolished)
KM: 0.4 mM for N-acetyl-Leu-p-nitroanilide (80°C, wild-type enzyme); 1.3 mM for N-acetyl-Leu-p-nitroanilide (80°C, mutant enzyme R526L); 1.7 mM for N-acetyl-Leu-p-nitroanilide (80°C, mutant enzyme R526V); 2.1 mM for N-acetyl-Leu-p-nitroanilide (80°C, mutant enzyme R526I); 4.3 mM for N-acetyl-Leu-p-nitroanilide (80°C, mutant enzyme R526A); 5.8 mM for N-acetyl-Leu-p-nitroanilide (80°C, mutant enzyme R526E); 10.5 mM for N-acetyl-Leu-p-nitroanilide (80°C, mutant enzyme R526K); 35.7 mM for p-nitrophenyl caprylate (80°C, mutant enzyme R526V); 38.2 mM for p-nitrophenyl caprylate (80°C, mutant enzyme R526K); 38.2 mM for p-nitrophenyl caprylate (80°C, mutant enzyme R526L); 40.1 mM for p-nitrophenyl caprylate (80°C, mutant enzyme R526I); 41.6 mM for p-nitrophenyl caprylate (80°C, mutant enzyme R526A); 43.3 mM for p-nitrophenyl caprylate (80°C, wild-type enzyme); 114.6 mM for p-nitrophenyl caprylate (80°C, mutant enzyme R526E)
kcat: 0.5 s-1 for N-acetyl-Leu-p-nitroanilide (80°C, mutant enzyme R526E); 6.6 s-1 for p-nitrophenyl caprylate (80°C, wild-type enzyme); 8.1 s-1 for p-nitrophenyl caprylate (80°C, mutant enzyme R526E); 9.2 s-1 for N-acetyl-Leu-p-nitroanilide (80°C, mutant enzyme R526I); 9.3 s-1 for N-acetyl-Leu-p-nitroanilide (80°C, wild-type enzyme); 9.4 s-1 for p-nitrophenyl caprylate (80°C, mutant enzyme R526K); 9.6 s-1 for p-nitrophenyl caprylate (80°C, mutant enzyme R526A); 9.6 s-1 for N-acetyl-Leu-p-nitroanilide (80°C, mutant enzyme R526L); 9.7 s-1 for N-acetyl-Leu-p-nitroanilide (80°C, mutant enzyme R526V); 12.6 s-1 for N-acetyl-Leu-p-nitroanilide (80°C, mutant enzyme R526A); 20.8 s-1 for p-nitrophenyl caprylate (80°C, mutant enzyme R526I); 26.9 s-1 for N-acetyl-Leu-p-nitroanilide (80°C, mutant enzyme R526K); 28.5 s-1 for p-nitrophenyl caprylate (80°C, mutant enzyme R526L); 30.9 s-1 for p-nitrophenyl caprylate (80°C, mutant enzyme R526V)
Variants: R526 I (the ratio of kcat/Km for p-nitrophenyl caprylate to kcat/KM for N-acetyl-Leu-p-nitroanilide is 17.3fold higher than the wild-type ratio); R526A (the ratio of kcat/Km for p-nitrophenyl caprylate to kcat/KM for N-acetyl-Leu-p-nitroanilide is 11.7fold higher than the wild-type ratio); R526E (the ratio of kcat/Km for p-nitrophenyl caprylate to kcat/KM for N-acetyl-Leu-p-nitroanilide is 115.5fold higher than the wild-type ratio); R526K (the ratio of kcat/Km for p-nitrophenyl caprylate to kcat/KM for N-acetyl-Leu-p-nitroanilide is 13.9fold higher than the wild-type ratio); R526L (the ratio of kcat/Km for p-nitrophenyl caprylate to kcat/KM for N-acetyl-Leu-p-nitroanilide is 14.8fold higher than the wild-type ratio); R526V (the ratio of kcat/Km for p-nitrophenyl caprylate to kcat/KM for N-acetyl-Leu-p-nitroanilide is 22.3fold higher than the wild-type ratio)

Bartlam, M.; Wang, G.; Yang, H.; Gao, R.; Zhao, X.; Xie, G.; Cao, S.; Feng, Y.; Rao, Z. Crystal structure of an acylpeptide hydrolase/esterase from Aeropyrum pernix K1 (2004), Structure, 12, 1481-1488.
Organisms: Aeropyrum pernix
Protein: APE_1547.1 (Q9YBQ2) (K1)
Subunits: dimer (symmetric homodimer with each subunit comprised of two domains. The N-terminal domain is a regular seven-propeller, while the C-terminal domain has a canonical alpha/beta hydrolase fold and includes the active site and a conserved Ser445-Asp524-His556 catalytic triad)
Crystal structure: hanging-drop vapor-diffusion method. The best crystals were obtained from reservoir of 6% PEG4000, 50 mM/l NaAc (pH 4.6), 15 mM/l DTT, 0.2 mM/l EDTA
Names used: acylpeptide hydrolase/esterase

Quistad, G.B.; Klintenberg, R.; Casida, J.E. Blood acylpeptide hydrolase activity is a sensitive marker for exposure to some organophosphate toxicants (2005), Toxicol. Sci., 86, 291-299.
Organisms: Homo sapiens, Mus musculus
Substrates and products: N-acetyl-L-alanyl-p-nitroanilide + H2O -> N-acetyl-L-alanine + p-nitroaniline [Mus musculus, Homo sapiens]
Inhibitors (-): 1-methylethyl dodecylphosphonofluoridoate (IC50: 0.00026 mM) [Homo sapiens]; 1-methylethyl dodecylphosphonofluoridoate (IC50: 0.0015 mM) [Mus musculus]; 2-(octyloxy)-4H-1,3,2-benzodioxaphosphinine 2-oxide (IC50: 0.00018 mM) [Homo sapiens]; 2-(octyloxy)-4H-1,3,2-benzodioxaphosphinine 2-oxide (IC50: 0.00023 mM) [Mus musculus]; 2-(pentylsulfanyl)-4H-1,3,2-benzodioxaphosphinine 2-oxide (IC50: 0.0015 mM) [Homo sapiens]; 2-(pentylsulfanyl)-4H-1,3,2-benzodioxaphosphinine 2-oxide (IC50: 0.0011 mM) [Mus musculus]; 2-heptyl-4H-1,3,2-benzodioxaphosphinine 2-oxide (IC50: 0.0014 mM) [Homo sapiens]; 2-heptyl-4H-1,3,2-benzodioxaphosphinine 2-oxide (IC50: 0.0016 mM) [Mus musculus]; acephate (IC50: 0.0062 mM) [Homo sapiens]; bis(1-methylethyl) 4-nitrophenyl phosphate (IC50: 0.016 mM) [Homo sapiens]; chlorpyrifos (IC50: 0.000021 mM) [Homo sapiens]; chlorpyrifos (IC50: 0.000071 mM) [Mus musculus]; chlorpyrifos cyclohexyl (IC50: 0.00086 mM) [Homo sapiens]; chlorpyrifos cyclohexyl (IC50: 0.00035 mM) [Mus musculus]; chlorpyrifos isopropyl (IC50: 0.0033 mM) [Homo sapiens]; chlorpyrifos methyl (IC50: 0.000080 mM) [Homo sapiens]; chlorpyrifos methyl (IC50: 0.00031 mM) [Mus musculus]; chlorpyrifos n-butyl (IC50: 0.00006 mM) [Homo sapiens]; chlorpyrifos n-propyl (IC50: 0.00007 mM) [Homo sapiens]; diazoxon (IC50: 0.00093 mM) [Homo sapiens]; diazoxon (IC50: 0.00089 mM) [Mus musculus]; dichlorvos (IC50: 0.00023 mM) [Homo sapiens]; dichlorvos (IC50: 0.00056 mM) [Mus musculus]; dicyclohexyl 2,2-dichloroethenyl phosphate (IC50: 0.00010 mM) [Homo sapiens]; dicyclohexyl 2,2-dichloroethenyl phosphate (IC50: 0.00025 mM) [Mus musculus]; diethyl 4-methyl-3-nitrophenyl phosphate (IC50: 0.002 mM) [Homo sapiens]; diisopropylfluorophosphate (IC50: 0.000011 mM) [Homo sapiens]; diisopropylfluorophosphate (IC50: 0.000017 mM) [Mus musculus]; dipentyl fluorophosphate (IC50: 0.000011 mM) [Homo sapiens]; dipentyl fluorophosphate (IC50: 0.0000099 mM) [Mus musculus]; diphenylphosphinic fluoride (IC50: 0.00041 mM) [Homo sapiens]; diphenylphosphinic fluoride (IC50: 0.00024 mM) [Mus musculus]; ethyl octylphosphonofluoridoate (IC50: 0.00011 mM) [Homo sapiens]; ethyl octylphosphonofluoridoate (IC50: 0.00021 mM) [Mus musculus]; heptyl ethylphosphonofluoridoate (IC50: 0.000027 mM) [Homo sapiens]; heptyl ethylphosphonofluoridoate (IC50: 0.00023 mM) [Mus musculus]; naled (IC50: 0.00037 mM) [Homo sapiens]; naled (IC50: 0.00087 mM) [Mus musculus]; nonyl ethylphosphonofluoridoate (IC50: 0.000052 mM) [Homo sapiens]; nonyl ethylphosphonofluoridoate (IC50: 0.00028 mM) [Mus musculus]; octane-1-sulfonyl fluoride (IC50: 0.073 mM) [Homo sapiens]; octane-1-sulfonyl fluoride (IC50: 0.067 mM) [Mus musculus]; octyl methylphosphonofluoridoate (IC50: 0.000043 mM) [Homo sapiens]; octyl methylphosphonofluoridoate (IC50: 0.00016 mM) [Mus musculus]; paraoxon (IC50: 0.0047 mM) [Homo sapiens]; pentyl ethylphosphonofluoridoate (IC50: 0.00013 mM) [Homo sapiens]; pentyl ethylphosphonofluoridoate (IC50: 0.00027 mM) [Mus musculus]; profenofos (IC50: 0.002 mM) [Homo sapiens]; Trichlorfon (IC50: 0.018 mM) [Homo sapiens]; tridecyl methylphosphonofluoridoate (IC50: 0.00032 mM) [Homo sapiens]; tridecyl methylphosphonofluoridoate (IC50: 0.0048 mM) [Mus musculus]
IC50: 0.0000099 mM for dipentyl fluorophosphate (IC50: 0.0000099 mM) [Mus musculus]; 0.000011 mM for diisopropylfluorophosphate (IC50: 0.000011 mM) [Homo sapiens]; 0.000011 mM for dipentyl fluorophosphate (IC50: 0.000011 mM) [Homo sapiens]; 0.000017 mM for diisopropylfluorophosphate (IC50: 0.000017 mM) [Mus musculus]; 0.000021 mM for chlorpyrifos (IC50: 0.000021 mM) [Homo sapiens]; 0.000027 mM for heptyl ethylphosphonofluoridoate (IC50: 0.000027 mM) [Homo sapiens]; 0.000043 mM for octyl methylphosphonofluoridoate (IC50: 0.000043 mM) [Homo sapiens]; 0.000052 mM for nonyl ethylphosphonofluoridoate (IC50: 0.000052 mM) [Homo sapiens]; 0.00006 mM for chlorpyrifos n-butyl (IC50: 0.00006 mM) [Homo sapiens]; 0.00007 mM for chlorpyrifos n-propyl (IC50: 0.00007 mM) [Homo sapiens]; 0.000071 mM for chlorpyrifos (IC50: 0.000071 mM) [Mus musculus]; 0.00008 mM for chlorpyrifos methyl (IC50: 0.000080 mM) [Homo sapiens]; 0.0001 mM for dicyclohexyl 2,2-dichloroethenyl phosphate (IC50: 0.00010 mM) [Homo sapiens]; 0.00011 mM for ethyl octylphosphonofluoridoate (IC50: 0.00011 mM) [Homo sapiens]; 0.00013 mM for pentyl ethylphosphonofluoridoate (IC50: 0.00013 mM) [Homo sapiens]; 0.00016 mM for octyl methylphosphonofluoridoate (IC50: 0.00016 mM) [Mus musculus]; 0.00018 mM for 2-(octyloxy)-4H-1,3,2-benzodioxaphosphinine 2-oxide (IC50: 0.00018 mM) [Homo sapiens]; 0.00021 mM for ethyl octylphosphonofluoridoate (IC50: 0.00021 mM) [Mus musculus]; 0.00023 mM for dichlorvos (IC50: 0.00023 mM) [Homo sapiens]; 0.00023 mM for 2-(octyloxy)-4H-1,3,2-benzodioxaphosphinine 2-oxide (IC50: 0.00023 mM) [Mus musculus]; 0.00023 mM for heptyl ethylphosphonofluoridoate (IC50: 0.00023 mM) [Mus musculus]; 0.00024 mM for diphenylphosphinic fluoride (IC50: 0.00024 mM) [Mus musculus]; 0.00025 mM for dicyclohexyl 2,2-dichloroethenyl phosphate (IC50: 0.00025 mM) [Mus musculus]; 0.00026 mM for 1-methylethyl dodecylphosphonofluoridoate (IC50: 0.00026 mM) [Homo sapiens]; 0.00027 mM for pentyl ethylphosphonofluoridoate (IC50: 0.00027 mM) [Mus musculus]; 0.00028 mM for nonyl ethylphosphonofluoridoate (IC50: 0.00028 mM) [Mus musculus]; 0.00031 mM for chlorpyrifos methyl (IC50: 0.00031 mM) [Mus musculus]; 0.00032 mM for tridecyl methylphosphonofluoridoate (IC50: 0.00032 mM) [Homo sapiens]; 0.00035 mM for chlorpyrifos cyclohexyl (IC50: 0.00035 mM) [Mus musculus]; 0.00037 mM for naled (IC50: 0.00037 mM) [Homo sapiens]; 0.00041 mM for diphenylphosphinic fluoride (IC50: 0.00041 mM) [Homo sapiens]; 0.00056 mM for dichlorvos (IC50: 0.00056 mM) [Mus musculus]; 0.00086 mM for chlorpyrifos cyclohexyl (IC50: 0.00086 mM) [Homo sapiens]; 0.00087 mM for naled (IC50: 0.00087 mM) [Mus musculus]; 0.00089 mM for diazoxon (IC50: 0.00089 mM) [Mus musculus]; 0.00093 mM for diazoxon (IC50: 0.00093 mM) [Homo sapiens]; 0.0011 mM for 2-(pentylsulfanyl)-4H-1,3,2-benzodioxaphosphinine 2-oxide (IC50: 0.0011 mM) [Mus musculus]; 0.0014 mM for 2-heptyl-4H-1,3,2-benzodioxaphosphinine 2-oxide (IC50: 0.0014 mM) [Homo sapiens]; 0.0015 mM for 1-methylethyl dodecylphosphonofluoridoate (IC50: 0.0015 mM) [Mus musculus]; 0.0015 mM for 2-(pentylsulfanyl)-4H-1,3,2-benzodioxaphosphinine 2-oxide (IC50: 0.0015 mM) [Homo sapiens]; 0.0016 mM for 2-heptyl-4H-1,3,2-benzodioxaphosphinine 2-oxide (IC50: 0.0016 mM) [Mus musculus]; 0.002 mM for profenofos (IC50: 0.002 mM) [Homo sapiens]; 0.002 mM for diethyl 4-methyl-3-nitrophenyl phosphate (IC50: 0.002 mM) [Homo sapiens]; 0.0033 mM for chlorpyrifos isopropyl (IC50: 0.0033 mM) [Homo sapiens]; 0.0047 mM for paraoxon (IC50: 0.0047 mM) [Homo sapiens]; 0.0048 mM for tridecyl methylphosphonofluoridoate (IC50: 0.0048 mM) [Mus musculus]; 0.0062 mM for acephate (IC50: 0.0062 mM) [Homo sapiens]; 0.016 mM for bis(1-methylethyl) 4-nitrophenyl phosphate (IC50: 0.016 mM) [Homo sapiens]; 0.018 mM for Trichlorfon (IC50: 0.018 mM) [Homo sapiens]; 0.067 mM for octane-1-sulfonyl fluoride (IC50: 0.067 mM) [Mus musculus]; 0.073 mM for octane-1-sulfonyl fluoride (IC50: 0.073 mM) [Homo sapiens]
Source tissue: brain [Mus musculus]; erythrocyte [Homo sapiens]
Application: medicine (blood acylpeptide hydrolase activity is a sensitive marker for exposure to some organophosphate toxicants) [Mus musculus, Homo sapiens]

Edosada, C.Y.; Quan, C.; Wiesmann, C.; Tran, T.; Sutherlin, D.; Reynolds, M.; Elliott, J.M.; Raab, H.; Fairbrother, W.; Wolf, B.B. Selective inhibition of fibroblast activation protein protease based on dipeptide substrate specificity (2006), J. Biol. Chem., 281, 7437-7444.
Organisms: synthetic construct
Substrates and products: acetyl-Ala-7-amido-4-methylcoumarin + H2O -> acetyl-Ala + 7-amino-4-methylcoumarin
Inhibitors (-): Ac-Gly-prolineboronic acid; acetyl-Gly-prolineboronic acid (selectivity for APH 25fold higher than for fibroblast activation protein)
Ki: 0.000575 mM for Ac-Gly-prolineboronic acid
Cloning: plasmid containing full-length acylpeptide hydrolase used as template to generate pFLAG-CMV1 expression construct. This construct encodes amino acids 2-732 of acylpeptide hydrolase. For protein production, transfection into 293 cells
Purification: by affinity chromatography, more than 95% pure
Names used: acylpeptide hydrolase; APH

Nishimura, M.; Ikeda, K.; Sugiyama, M. Molecular cloning and characterization of gene encoding novel puromycin-inactivating enzyme from blasticidin S-producing Streptomyces morookaensis (2006), J. Biosci. Bioeng., 101, 63-69.
Organisms: Streptomyces morookaense, Streptomyces morookaense JCM 4673
Protein: strain JCM4673 [Streptomyces morookaense, Streptomyces morookaense JCM 4673]
Substrates and products: Ala-beta-naphthylamide + H2O -> Ala + 2-naphthylamine [Streptomyces morookaense, Streptomyces morookaense JCM 4673]; Ala-p-nitroanilide + H2O -> Ala + p-nitroaniline (prefered substrate for PMH) [Streptomyces morookaense, Streptomyces morookaense JCM 4673]; Leu-beta-naphthylamide + H2O -> Leu + 2-naphthylamine [Streptomyces morookaense, Streptomyces morookaense JCM 4673]; Phe-beta-naphthylamide + H2O -> Phe + 2-naphthylamine [Streptomyces morookaense]; Phe-p-nitroanilide + H2O -> Phe + p-nitroaniline (prefered substrate for PMH) [Streptomyces morookaense]; Pro-beta-naphthylamide + H2O -> Pro + 2-naphthylamine [Streptomyces morookaense]; puromycin + H2O -> ? [Streptomyces morookaense]; Tyr-beta-naphthylamide + H2O -> Tyr + 2-naphthylamine [Streptomyces morookaense]; Tyr-Leu + H2O -> Tyr + Leu [Streptomyces morookaense, Streptomyces morookaense JCM 4673]; Tyr-Phe + H2O -> Tyr + Phe [Streptomyces morookaense, Streptomyces morookaense JCM 4673]
Activators (+): dithiothreitol (maintains catalytic activity of PMH) [Streptomyces morookaense]
KM: 0.013 mM for Pro-beta-naphthylamide [Streptomyces morookaense]; 0.028 mM for Phe-beta-naphthylamide [Streptomyces morookaense]; 0.067 mM for Tyr-beta-naphthylamide [Streptomyces morookaense]; 0.12 mM for Leu-beta-naphthylamide [Streptomyces morookaense]; 0.39 mM for Ala-beta-naphthylamide [Streptomyces morookaense]; 1.91 mM for puromycin [Streptomyces morookaense]
kcat: 0.98 s-1 for puromycin [Streptomyces morookaense]; 1.61 s-1 for Pro-beta-naphthylamide [Streptomyces morookaense]; 1.69 s-1 for Phe-beta-naphthylamide [Streptomyces morookaense]; 1.85 s-1 for Tyr-beta-naphthylamide [Streptomyces morookaense]; 4.07 s-1 for Leu-beta-naphthylamide [Streptomyces morookaense]; 8.79 s-1 for Ala-beta-naphthylamide [Streptomyces morookaense]
Specific activity: 0.124 µmol/min/mg (recombinant enzyme, after the induction with IPTG, at 8 h of culture in LB medium) [Streptomyces morookaense]; 0.172 µmol/min/mg (recombinant enzyme, after the induction with IPTG, at 18 h of culture in TB medium) [Streptomyces morookaense]; 13 µmol/min/mg (with Tyr-Leu as substrate) [Streptomyces morookaense]; 19 µmol/min/mg (with Tyr-Phe as substrate) [Streptomyces morookaense]; 23 µmol/min/mg (with Ala-p-nitroanilide as substrate) [Streptomyces morookaense]; 154 µmol/min/mg (with Phe-p-nitroanilide as substrate) [Streptomyces morookaense]; 186 µmol/min/mg (with Ala-beta-naphthylamide as substrate) [Streptomyces morookaense]
Storage: -30°C, 20% glycerol [Streptomyces morookaense]
Cloning: pTrc-PMH overexpressed in Escherichia coli strain JM105 [Streptomyces morookaense]
Purification: by gel filtration, to homogeneity [Streptomyces morookaense]
Application: amino acid sequence of PMH displays high similarity to that of the Streptomyces acyl-peptide hydrolase. PMH is an aminopeptidase carrying a putative catalytic triad, Ser511-Asp593-His625, with broad substrate specificity [Streptomyces morookaense]
Names used: PM hydrolase [Streptomyces morookaense]; PMH [Streptomyces morookaense]

Kiss, A.L.; Hornung, B.; Radi, K.; Gengeliczki, Z.; Sztaray, B.; Juhasz, T.; Szeltner, Z.; Harmat, V.; Polgar, L. The acylaminoacyl peptidase from Aeropyrum pernix K1 thought to be an exopeptidase displays endopeptidase activity (2007), J. Mol. Biol., 368, 509-520.
Organisms: Aeropyrum pernix K1
Protein: APE_1547.1 (Q9YBQ2)
Substrates and products: 2-aminobenzoyl-EALFQGPF(NO2)A + H2O -> ? (very good substrate); 2-aminobenzoyl-EFSPF(NO2)RA + H2O -> ?; 2-aminobenzoyl-GFEPF(NO2)RA + H2O -> ? (good substrate, displays greater kinetic specificity than acetyl-Phe-2-naphthylamide); 2-aminobenzoyl-KARVLF(NO2)EA-Nle + H2O -> ? (poor substrate); 2-aminobenzoyl-RPIITTAGPSF(NO2)A + H2O -> ?; 2-aminobenzoyl-SAVLQSGF(NO2)A + H2O -> ? (good substrate); acetyl-Ala-7-amido-4-methylcoumarin + H2O -> ? (very slow hydrolysis); acetyl-Leu-4-nitroanilide + H2O -> acetyl-Leu + 4-nitroaniline (specificity rate constant is lower by one order of magnitude for acetyl-Leu-4-nitroanilide than for acetyl-Phe-4-nitroanilide); acetyl-Phe-2-naphthylamide + H2O -> ? (classical substrate of AAP); acetyl-Phe-4-nitroanilide + H2O -> acetyl-Phe + 4-nitroaniline (specificity rate constant is lower by one order of magnitude for acetyl-Leu-4-nitroanilide than for acetyl-Phe-4-nitroanilide); glutaryl-GGF-7-amido-4-methylcoumarin + H2O -> ? (has a rate constant comparable to that of acetyl-Phe-2-naphthylamide); Gly-Phe-2-naphthylamide + H2O -> ?; succinyl-AAPF-2-naphthylamide + H2O -> ? (hydrolysed at a significantly slower rate than acetyl-Phe-2-naphthylamide)
Inhibitors (-): Acetyl-Phe; Gly-Phe
Variants: S445A (nearly inactive. Remaining activity of the mutant can cause cleavage in the peptide)
Subunits: dimer (crystallography)
Crystal structure: by hanging drop method. AAP crystallized with the product-like inhibitors Ac-Phe and Gly-Phe, as well as with the substrate Abz-GFEPF(NO2)RA. Mutant S445A crystallized with Abz-GFEPF(NO2)RA. Complexes belong to P212121. Crystal structures of AAPinhibitor complexes reveal the oxyanion-binding site and the specificities of the S1, S2 and S3 subsites. Substrate-binding site extends beyond the S2 subsite, being capable of binding peptides with a longer N-terminus. The S2 subsite displays a non-polar character. The S3 site reveals a hydrophobic region that does not form hydrogen bonds with the inhibitor P3 residue. The enzymeinhibitor complexes reveal that, upon ligand-binding, the S1 subsite undergoes significant conformational changes
Cloning: into pET22b vector and transformed into Rozetta DE3 Escherichia coli strain
Application: degradation (AAP displays both exo- and endopeptidase activities)
Names used: AAP

Yamin, R.; Bagchi, S.; Hildebrant, R.; Scaloni, A.; Widom, R.L.; Abraham, C.R. Acyl peptide hydrolase, a serine proteinase isolated from conditioned medium of neuroblastoma cells, degrades the amyloid-beta peptide (2007), J. Neurochem., 100, 458-467.
Organisms: Homo sapiens
Substrates and products: amyloid-beta peptide + H2O -> ?; N-acetyl-alanyl-4-nitroanilide + H2O -> N-acetyl-L-Ala + 4-nitroaniline
Inhibitors (-): 1-butane boronic acid; 4-(2-aminoethyl) benzenesulfonyl fluoride; Ac-Ala (competitive inhibitor); Ac-Leu-CH2-Cl (irreversible inhibitor); Ac-Met (competitive inhibitor); diisopropyl fluorophosphate; alphabeta peptide (1-40) can inhibit APH activity from the cell lysates of APH transfected cells after IP at 0.01 and 0.001 mM concentration, while reversed alphabeta peptide (40-1) at the same concentrations does not show any inhibitory effect
Source tissue: brain (APH expression in Alzheimers disease brain is lower than in age-matched controls); neuroblastoma cell (isolated from serum-free conditioned medium); SK-N-MC cell (isolated from serum-free conditioned medium)
Variants: S587A (mutated in the active site)
Cloning: into the TOPO-V5/His tag mammalian expression vector. Wild-type and mutant APH constructs transfected into COS-7 or SK-N-MC cells
Purification: APH isolated from COS-7 cells purified on a nickel column
Application: medicine (pharmaceutical target for the treatment of Alzheimers disease)
Names used: acyl peptide hydrolase; APH

Kiss, A.L.; Pallo, A.; Naray-Szabo, G.; Harmat, V.; Polgar, L. Structural and kinetic contributions of the oxyanion binding site to the catalytic activity of acylaminoacyl peptidase (2008), J. Struct. Biol., 162, 312-323.
Organisms: Aeropyrum pernix, Aeropyrum pernix K1
Protein: APE_1547.1 (Q9YBQ2) [Aeropyrum pernix, Aeropyrum pernix K1]
Substrates and products: acetyl-Phe-2-naphthylamide + H2O -> acetyl-Phe + 2-naphthylamine [Aeropyrum pernix]; N-acetyl-Phe-2-naphthylamide + H2O -> N-acetyl-L-Phe + 2-naphthylamine (kinetic assay) [Aeropyrum pernix K1]
Inhibitors (-): Ac-Phe-OH (product-like inhibitor) [Aeropyrum pernix K1]; Acetyl-Phe (forms hydrogen bonds with both NH groups of the oxyanion binding site of AAP. In the mutant enzyme the NH bond of Gly369 points in a different direction) [Aeropyrum pernix]
Ki: 0.0105 mM for Ac-Phe-OH (wild-type enzyme) [Aeropyrum pernix K1]; 0.0105 mM for Acetyl-Phe (wild-type) [Aeropyrum pernix]; 0.0178 mM for Acetyl-Phe (mutant H367A) [Aeropyrum pernix]; 0.0178 mM for Ac-Phe-OH (mutant H367A) [Aeropyrum pernix K1]
KM: 0.0082 mM for N-acetyl-Phe-2-naphthylamide (wild-type enzyme) [Aeropyrum pernix K1]; 0.0082 mM for acetyl-Phe-2-naphthylamide (wild-type) [Aeropyrum pernix]; 0.1 mM for acetyl-Phe-2-naphthylamide (mutant H367A) [Aeropyrum pernix]; 0.1 mM for N-acetyl-Phe-2-naphthylamide (mutant H367A, larger than 0.1) [Aeropyrum pernix K1]
Variants: H367A (displays significantly reduced catalytic activity. Unlike the reaction of the wild-type, the reaction of the mutant displays completely linear temperature dependence. Its reaction is associated with unfavourable entropy of activation) [Aeropyrum pernix]; H367A (mutant, displays significantly reduced catalytic activity) [Aeropyrum pernix K1]
Subunits: homodimer [Aeropyrum pernix K1]
Molecular weight: 126100 Da (calculated, dimer) [Aeropyrum pernix K1]
pH optimum: 8 [Aeropyrum pernix K1]
Temperature optimum: 70 °C [Aeropyrum pernix K1]; 74 °C (wild-type) [Aeropyrum pernix]
Thermal stability: 90 °C (both the wild-type and the H367A mutant are stable up to 90°C but tend to denature at higher temperature, more readily with the mutant. At lower temperature the wild-type has more flexible structural elements, particularly at 25°C, but differences diminish with increase of temperature) [Aeropyrum pernix]
Crystal structure: crystals of the H367A mutant grown at 20°C in hanging drops, to 2.2 A resolution. Belongs to space group P212121 [Aeropyrum pernix]; the crystal structure of the H367A variant of ApAAP is determined and refined to a resolution of 2.2 A [Aeropyrum pernix K1]
Names used: AAP [Aeropyrum pernix K1, Aeropyrum pernix]; acylaminoacyl peptidase [Aeropyrum pernix K1]; ApAAP [Aeropyrum pernix K1]

Pancetti, F.; Olmos, C.; Dagnino-Subiabre, A.; Rozas, C.; Morales, B. Noncholinesterase effects induced by organophosphate pesticides and their relationship to cognitive processes: implication for the action of acylpeptide hydrolase (2007), J. Toxicol. Environ. Health B Crit. Rev., 10, 623-630.
Organisms: Homo sapiens, Sus scrofa
Substrates and products: N-acylpeptide + H2O -> ? (acylpeptide hydrolase catalyzes the hydrolysis of short peptides of the type Nalpha-acyl to form an acyl amino acid and a peptide with a free N-terminus) [Sus scrofa]
Inhibitors (-): dichlorvos (shows selectivity for acylpeptide hydrolase inhibition in vivo) [Homo sapiens]; dichlorvos (exhibits high affinity for acylpeptide hydrolase, possibly blocks its activity toward N-acylpeptide) [Sus scrofa]; diisopropyl fluorophosphate [Homo sapiens, Sus scrofa]; acylpeptide hydrolase is a direct target for some organophosphate compounds [Sus scrofa]
Source tissue: brain [Sus scrofa]; erythrocyte [Homo sapiens]
Application: medicine (inhibition of acylpeptide hydrolase activity is related to cognitive improvement. Potential biomarker for organophosphate exposure in the screening for neurotoxicity. Possible participation of acylpeptide hydrolase in processes of synaptic plasticity. May play a predominant role in the control of presynaptic biopeptide concentrations that are contained in synaptic vesicles and released to the synaptic space exerting a neuromodular effect at a postsynaptic level) [Sus scrofa]; medicine (reliable biomarker for some organophosphate pesticides that show higher specificity for acylpeptide hydrolase than for cholinesterases) [Homo sapiens]
Names used: acylpeptide hydrolase [Homo sapiens, Sus scrofa]

Zhang, Z.; Zheng, B.; Wang, Y.; Chen, Y.; Manco, G.; Feng, Y. The conserved N-terminal helix of acylpeptide hydrolase from archaeon Aeropyrum pernix K1 is important for its hyperthermophilic activity (2008), Biochim. Biophys. Acta, 1784, 1176-1183.
Organisms: Aeropyrum pernix K1
Protein: APE_1547.1 (Q9YBQ2)
Natural substrates and products: removal of an N-acylated amino acid from blocked peptides
Substrates and products: Ac-Leu-p-nitroanilide + H2O -> Ac-Leu + p-nitroaniline (substrate peptidase assay)
KM: 0.00913 mM for Ac-Leu-p-nitroanilide (mutant D15A); 0.0094 mM for Ac-Leu-p-nitroanilide (mutant R18A); 0.00958 mM for Ac-Leu-p-nitroanilide (mutant DELTAN21); 0.00963 mM for Ac-Leu-p-nitroanilide (mutant D15A/R18A); 0.01038 mM for Ac-Leu-p-nitroanilide (wild-type)
kcat: 2.04 s-1 for Ac-Leu-p-nitroanilide (wild-type); 2.1 s-1 for Ac-Leu-p-nitroanilide (mutant R18A); 2.14 s-1 for Ac-Leu-p-nitroanilide (mutant D15A/R18A); 2.21 s-1 for Ac-Leu-p-nitroanilide (mutant D15A); 2.64 s-1 for Ac-Leu-p-nitroanilide (mutant DELTAN21)
Variants: D15A (mutant to determine the effects of the N-terminal region and the salt bridges on the stability and catalytic activity of apAPH); D15A/R18A (mutant to determine the effects of the N-terminal region and the salt bridges on the stability and catalytic activity of apAPH); DELTAN21 (mutant, N-terminal helix deleted, no longer functional at the optimum temperature, 95°C, for the wild-type enzyme, low thermodynamic stability); R18A (mutant to determine the effects of the N-terminal region and the salt bridges on the stability and catalytic activity of apAPH)
pH optimum: 8 (activity assay)
Temperature optimum: 77 °C (mutant DELTAN21); 92 °C (mutant D15A above 92°); 92 °C (mutant R18A above 92°); 95 °C (wild-type enzyme)
Cloning: into the vector pET11a for expression in Escherichia coli BL21-CodonPlus DE3-RIL cells
Purification: using Hi-Trap Q-Sepharose and HiLoad Sephacryl S-200 columns
Names used: acylpeptide hydrolase; apAPH; APH